# ( S,S )-butanediol biosynthesis (PWY-6390)

Organism: Pseudomonas aeruginosa PAO1
Source: PAMDB

## Proteins
2,3-butanediol dehydrogenase (PA4153)

## Metabolites
NAD+; (S,S)-2,3-butanediol; (S)-acetoin; NADH; H+